L-arginine degradation via ADI pathway in Borrelia recurrentis (strain A1)

Class: Amino-acid degradation

Sub-pathway: carbamoyl phosphate from L-arginine
Step 1 of 2: Arginine deiminase, gene arcA (BRE_852), UniProt B5RQH8, EC 3.5.3.6
  L-arginine + H2O = L-citrulline + NH4(+) [RHEA:19597]
  Location: Cytoplasm
  Evidence for the pathway: by sequence model
